Text mining of the figure suggests these Homo sapiens genes: EPHA2, EPHB2, HRAS, SRC, CDH1

Caption: (A) EPHA2/HRAS-Erk negative feedback loop. Activation of the HRAS-Erk pathway increases EPHA2 expression through MEK1 and decreases EPHRIN-A1 expression, although it is not known if this also occurs through MEK1,,. In turn, ephrin-dependent EPHA2 activation inhibits HRAS-Erk signaling and also downregulates EPHA2 levels by causing receptor internalization and degradation. (B) Positive and negative EPHB2/MAP kinase feedback loops. In a positive feedback loop, ephrin-B-dependent EPHB2 activation stimulates the HRAS-Erk pathway, and the increase in Mek and/or Erk activity in turn enables enhanced responsiveness of EPHB2 to ephrin-B stimulation through unknown mechanisms. However, in a different cellular context EPHB2 can also inhibit the HRAS-Erk pathway,, which may in turn reduce EPHB2 activation by ephrin. Although not shown in the figure, EPHRIN-B1 stimulation can also downregulate EphB2 levels by causing internalization/degradation. (C) EPHA2/Akt negative feedback loop. The Akt kinase (activated by growth factor receptors (GFR), Src family kinases or mutations in upstream proteins or Akt itself) phosphorylates serine 897 in the carboxy-terminal tail of EPHA2 leading to increased EPHA2-dependent cell migration and invasion. In turn, EPHRIN-A1-induced EPHA2 signaling inactivates Akt by causing its dephosphorylation at T308 and S473, thus decreasing EPHA2 phosphorylation at serine 897 and, consequently, cell migration and invasion. Other pathways downstream of EPHA2 can also inhibit migration and invasion. (D) EPHA2/E-CADHERIN positive feedback loop. E-CADHERIN expression increases EPHA2 expression, surface localization, interaction with EPHRIN-A1, and thus forward signaling, (Box 1). In turn, EPHA2 signaling enhances E-CADHERIN-mediated adhesion. Dotted lines indicate regulation of protein levels rather than activity.
Paper: Eph receptors and ephrins in cancer: bidirectional signaling and beyond. Elena B. Pasquale. Nat Rev Cancer. ;10(3):165-180. PMC2921274, F2
Pathway figure: Eph receptors and ephrins in cancer: bidirectional signaling and beyond
